microRNA: hsa-miR-4303
Species: Mus musculus
Database: miRTarBase
Content: experimentally tested microRNA to target interactions; genes are those of the organism named

Weak evidence from HITS-CLIP聽, PMID 24038734 (1):
Tnfrsf10b
